Beta catenin degradation signaling (Canonical) ( Drosophila Wingless/Wnt signaling pathway Diagram )
Source: INOH, through Pathway Commons. Organism: Homo sapiens.
These relations were computed from reaction records, so a cited paper may support only one of the underlying steps. Where INOH names a whole class, such as kinases, every member is listed, tested or not.

Relations between its molecules:
Each of BTRC, CUL1, SKP1 changes the state of CTNNB1 [PMID 10072378, 10074433, 10228155, 15473860, 16849322, 18929646 and 1 more].
GSK3B changes the state of CTNNB1 [PMID 8666229, 9065402, 9233789, 9312064, 9482734, 9990852 and 126 more].
GSK3B controls phosphorylation of CTNNB1 [PMID 8666229, 9065402, 9233789, 9312064, 9482734, 9990852 and 117 more].
Found in complexes with one another: APC, AXIN1, CTNNB1, GSK3B [PMID 10906131, 11157977, 11818547, 14681455, 15972957, 16188939 and 5 more].
Found in complexes with one another: APC, AXIN2, CTNNB1, GSK3B [PMID 14681455, 23169527, 25200911].
Found in complexes with one another: BTRC, CUL1, SKP1 [PMID 9736735, 9990852, 10097128, 10230406, 10471509, 10644755 and 100 more].

Genes (8): APC, AXIN1, AXIN2, BTRC, CTNNB1, CUL1, GSK3B, SKP1